Coenzyme A biosynthesis in Pseudomonas putida (strain GB-1)

Class: Cofactor biosynthesis

Sub-pathway: CoA from (R)-pantothenate
Step 1 of 5: Type III pantothenate kinase, gene coaX (PputGB1_0468), UniProt B0KK51, EC 2.7.1.33
  (R)-pantothenate + ATP = (R)-4'-phosphopantothenate + ADP + H(+) [RHEA:16373]
  Cofactors: NH4(+), K(+)
  Location: Cytoplasm
  Evidence for the pathway: by sequence model
Step 4 of 5: Phosphopantetheine adenylyltransferase, gene coaD (PputGB1_5173), UniProt B0KN77, EC 2.7.7.3
  (R)-4'-phosphopantetheine + ATP + H(+) = 3'-dephospho-CoA + diphosphate [RHEA:19801]
  Cofactors: Mg(2+)
  Location: Cytoplasm
  Evidence for the pathway: by sequence model
Step 5 of 5: Dephospho-CoA kinase, gene coaE (PputGB1_0677), UniProt O69082, EC 2.7.1.24
  3'-dephospho-CoA + ATP = ADP + CoA + H(+) [RHEA:18245]
  Location: Cytoplasm
  Evidence for the pathway: by sequence model
